Possible Homo sapiens genes, matched automatically to the figure's text: ACAT1, MAT1A, ACSM3, CBS, CTH, ATP8A2, GNAS, GNAL, GCLC, GCA, GMCL1, GMCL2

Caption: L-γ-Glutamylcysteinylglycine, or glutathione, is composed of glutamate, cysteine and glycine residues. In the trans-sulfuration pathway, methionine acts as the sulfur source for cysteine synthesis via a number of intermediates. Initially, methionine undergoes adenylation, catalysed by methionine adenosyltransferase (MAT) to form S-adenosylmethionine (SAM), which, following demethylation, generates S-adenosylhomocysteine (SAH). Homocysteine (Hcy) is generated by the hydrolysis of SAH to adenosine and homocysteine. Next, in a committed reaction catalysed by cystathionine β-synthase (CBS), homocysteine condenses with serine to form cystathionine, which in turn is rapidly converted into cysteine by the activity of cystathionine γ-lyase (CGL). GCL joins glutamate and cysteine in an ATP-dependent reaction, to form GC, which upon addition of glycine, forms GSH. Cys-Gly is formed by the breakdown of GSH. The metabolites that were measured in the present study are boxed. Italicized abbreviations represent enzyme activities. MS, methionine synthase; GS, glutathione synthase.
Paper: Age-associated perturbations in glutathione synthesis in mouse liver. Dikran Toroser, et al. Biochem J. 2007 Aug 1;405(Pt 3):583-589. PMC2267299, SF1
Pathway figure: Age-associated perturbations in glutathione synthesis in mouse liver
